One subsystem of Kulyashov2020 - Genome-Scale Metabolic Model for Geobacillus icigianus (BioModels BIOMD0000001091), a genome-scale metabolic model of Geobacillus icigianus: 3 reactions and 13 genes.
The model assigns no subsystems; reactions are grouped by the KEGG pathway of their KEGG reaction, so a group may be only a fragment of its pathway.

1. (R)-3-Hydroxybutanoate:NAD+ oxidoreductase, EC 1.1.1.30
   (R)-3-Hydroxybutanoate + NAD ⇌ Acetoacetate + H+ + NADH  (cytosol)
   Genes: EP10_06975 or KFX34288.1

2. (S)-3-hydroxy-3-methylglutaryl-CoA acetoacetate-lyase (acetyl-CoA-forming), EC 4.1.3.4
   HMG-CoA ⇌ Acetoacetate + Acetyl-CoA  (cytosol)
   Genes: KFX33663.1 and EP10_08355

3. Acetyl-CoA:acetyl-CoA C-acetyltransferase, EC 2.3.1.9
   2 Acetyl-CoA ⇌ Acetoacetyl-CoA + CoA  (cytosol)
   Genes: EP10_13755 or (EP10_03775 and EP10_12565 and EP10_18145 and EP10_17490) or (KFX35511.1 and EP10_17490 and KFX31217.1 and EP10_18145 and EP10_12565 and KFX31820.1 and EP10_03775 and KFX31002.1)

Subsystem: Synthesis and degradation of ketone bodies